Relations between molecules in a Homo sapiens pathway from NCI Pathway Interaction Database (part 1 of 5).
The pairs below are inferred automatically from reactions and complexes. Any citations are for those, not for the pair itself.

Ca ++ affects RASGRP2 [PMID 10918068, 14702343]; STIM1 [PMID 16005298]; TRPV6 [PMID 11287959, 12361955].
GTP affects CD247, CD3D, CD3E, CD3G, CD4, HLA-DRA, HLA-DRB1, TRAC, TRBC1 [PMID 2470098, 8642247, 9677202, 9692882, 9924026, 12755691 and 2 more]; LCK [PMID 1655887, 2470098, 7509794, 8025955, 8642247, 9029085 and 17 more].
estrogen affects AKT1 [PMID 9094314, 12538620, 15048073, 15339792, 15843522, 16894566 and 2 more].
AKT1 changes the state of MAP3K14 [PMID 10072079, 16691505].
Each of BCL10, CARD11, MALT1 changes the state of IKBKG [PMID 8638164, 9744859, 10094049, 10606001, 10807933, 10838074 and 23 more].
Each of BLK, FGR changes the state of ARFGAP1 [PMID 1708307, 8125934, 8316840, 8903320, 9115251, 9388229 and 14 more]; CALM1, CALM2, CALM3 [PMID 1708307, 8125934, 8316840, 8903320, 9115251, 9398617 and 16 more]; CHN2 [PMID 1708307, 8125934, 8316840, 8903320, 9115251, 9398617 and 14 more]; HRAS [PMID 1379346, 1708307, 7637786, 7684828, 7828890, 8125934 and 44 more]; KRAS [PMID 1708307, 8125934, 8316840, 8903320, 9115251, 9398617 and 16 more]; NFATC2 [PMID 1708307, 8125934, 8316840, 8903320, 9115251, 9398617 and 14 more]; NRAS [PMID 1379346, 1708307, 8125934, 8316840, 8903320, 9115251 and 24 more]; PRKCA [PMID 1708307, 8125934, 8316840, 8319594, 8486706, 8903320 and 22 more]; PRKCB, PRKCG [PMID 1708307, 8125934, 8316840, 8319594, 8903320, 9115251 and 16 more]; PRKCD [PMID 1708307, 7935392, 8125934, 8316840, 8319594, 8903320 and 21 more]; PRKCE [PMID 1708307, 7737351, 8125934, 8316840, 8319594, 8486706 and 20 more]; PRKCH [PMID 1708307, 8125934, 8316840, 8319594, 8903320, 9115251 and 14 more]; PRKCQ [PMID 1708307, 3919143, 8125934, 8316840, 8319594, 8903320 and 20 more]; PRRT2 [PMID 1708307, 8125934, 8316840, 8903320, 9115251, 9398617 and 15 more]; RASGRP1 [PMID 1708307, 8125934, 8316840, 8903320, 9115251, 9398617 and 15 more]; RASGRP2 [PMID 1708307, 8125934, 8316840, 8903320, 9115251, 9398617 and 15 more]; RRAS [PMID 1708307, 8125934, 8316840, 8903320, 9115251, 9228027 and 22 more]; TRPC3 [PMID 1708307, 8125934, 8316840, 8903320, 9115251, 9398617 and 14 more].
BLNK changes the state of ARFGAP1 [PMID 1319997, 1708307, 2558572, 3144974, 8125934, 8316840 and 21 more]; CALM1, CALM2, CALM3 [PMID 1319997, 1708307, 2558572, 3144974, 8125934, 8316840 and 23 more]; CHN2 [PMID 1319997, 1708307, 2558572, 3144974, 8125934, 8316840 and 21 more]; HRAS [PMID 1319997, 1379346, 1708307, 2558572, 3144974, 7637786 and 51 more]; KRAS [PMID 1319997, 1708307, 2558572, 3144974, 8125934, 8316840 and 23 more]; NFATC2 [PMID 1319997, 1708307, 2558572, 3144974, 8125934, 8316840 and 21 more]; NRAS [PMID 1319997, 1379346, 1708307, 2558572, 3144974, 8125934 and 31 more]; PRKCA [PMID 1319997, 1374290, 1376928, 1599430, 1705565, 1708307 and 48 more]; PRKCB [PMID 1319997, 1374290, 1376928, 1599430, 1705565, 1708307 and 39 more]; PRKCD [PMID 1319997, 1374290, 1376928, 1599430, 1705565, 1708307 and 38 more]; PRKCE [PMID 1319997, 1374290, 1376928, 1599430, 1705565, 1708307 and 38 more]; PRKCG [PMID 1319997, 1374290, 1376928, 1599430, 1705565, 1708307 and 35 more]; PRKCH [PMID 1319997, 1374290, 1376928, 1599430, 1705565, 1708307 and 32 more]; PRKCQ [PMID 1319997, 1374290, 1376928, 1599430, 1705565, 1708307 and 38 more]; PRRT2 [PMID 1319997, 1708307, 2558572, 3144974, 8125934, 8316840 and 22 more]; RASGRP1 [PMID 1319997, 1374290, 1376928, 1599430, 1705565, 1708307 and 40 more]; RASGRP2 [PMID 1319997, 1374290, 1376928, 1599430, 1705565, 1708307 and 34 more]; RRAS [PMID 1319997, 1708307, 2558572, 3144974, 8125934, 8316840 and 29 more]; TRPC3 [PMID 1319997, 1374290, 1376928, 1599430, 1705565, 1708307 and 36 more].
BTK changes the state of ARFGAP1 [PMID 1319997, 1708307, 2558572, 3144974, 8125934, 8316840 and 21 more]; CALM1, CALM2, CALM3 [PMID 1319997, 1708307, 2558572, 3144974, 8125934, 8316840 and 23 more]; CHN2 [PMID 1319997, 1708307, 2558572, 3144974, 8125934, 8316840 and 21 more]; HRAS [PMID 1319997, 1379346, 1708307, 2558572, 3144974, 7637786 and 51 more]; KRAS [PMID 1319997, 1708307, 2558572, 3144974, 8125934, 8316840 and 23 more]; NFATC2 [PMID 1319997, 1708307, 2558572, 3144974, 8125934, 8316840 and 21 more]; NRAS [PMID 1319997, 1379346, 1708307, 2558572, 3144974, 8125934 and 31 more]; PRKCA [PMID 1319997, 1374290, 1376928, 1599430, 1705565, 1708307 and 54 more]; PRKCB [PMID 1319997, 1374290, 1376928, 1599430, 1705565, 1708307 and 45 more]; PRKCD [PMID 1319997, 1374290, 1376928, 1599430, 1705565, 1708307 and 54 more]; PRKCE [PMID 1319997, 1374290, 1376928, 1599430, 1705565, 1708307 and 45 more]; PRKCG [PMID 1319997, 1374290, 1376928, 1599430, 1705565, 1708307 and 35 more]; PRKCH [PMID 1319997, 1374290, 1376928, 1599430, 1705565, 1708307 and 32 more]; PRKCQ [PMID 1319997, 1374290, 1376928, 1599430, 1705565, 1708307 and 47 more]; PRRT2 [PMID 1319997, 1708307, 2558572, 3144974, 8125934, 8316840 and 22 more]; RASGRP1 [PMID 1319997, 1374290, 1376928, 1599430, 1705565, 1708307 and 48 more]; RASGRP2 [PMID 1319997, 1374290, 1376928, 1599430, 1705565, 1708307 and 42 more]; RRAS [PMID 1319997, 1708307, 2558572, 3144974, 8125934, 8316840 and 29 more]; TRPC3 [PMID 1319997, 1374290, 1376928, 1599430, 1705565, 1708307 and 43 more].
CBL changes the state of ARFGAP1 [PMID 1708307, 8125934, 8316840, 8903320, 9115251, 9388229 and 14 more]; CALM1, CALM2, CALM3 [PMID 1708307, 8125934, 8316840, 8903320, 9115251, 9398617 and 16 more]; CHN2 [PMID 1708307, 8125934, 8316840, 8903320, 9115251, 9398617 and 14 more]; HRAS [PMID 1379346, 1708307, 7637786, 7684828, 7828890, 8125934 and 44 more]; KRAS [PMID 1708307, 8125934, 8316840, 8903320, 9115251, 9398617 and 16 more]; NFATC2 [PMID 1708307, 8125934, 8316840, 8903320, 9115251, 9398617 and 14 more]; NRAS [PMID 1379346, 1708307, 8125934, 8316840, 8903320, 9115251 and 24 more]; PRKCA [PMID 1334462, 1708307, 2196173, 8125934, 8316840, 8319594 and 26 more]; PRKCB [PMID 1334462, 1708307, 2196173, 8125934, 8316840, 8319594 and 20 more]; PRKCD [PMID 1334462, 1708307, 2196173, 7499357, 7935392, 8125934 and 34 more]; PRKCE [PMID 1334462, 1708307, 2196173, 7737351, 8125934, 8316840 and 25 more]; PRKCG [PMID 1708307, 8125934, 8316840, 8319594, 8903320, 9115251 and 16 more]; PRKCH [PMID 1708307, 8125934, 8316840, 8319594, 8903320, 9115251 and 14 more]; PRKCQ [PMID 1334462, 1708307, 2196173, 3919143, 8125934, 8316840 and 27 more]; PRRT2 [PMID 1708307, 8125934, 8316840, 8903320, 9115251, 9398617 and 15 more]; RASGRP1 [PMID 1334462, 1708307, 2196173, 8125934, 8316840, 8903320 and 21 more]; RASGRP2 [PMID 1334462, 1708307, 2196173, 8125934, 8316840, 8903320 and 21 more]; RRAS [PMID 1708307, 8125934, 8316840, 8903320, 9115251, 9228027 and 22 more]; TRPC3 [PMID 1334462, 1708307, 2196173, 8125934, 8316840, 8903320 and 19 more].
Each of CD247, CD3G changes the state of CALM1, CALM2, CALM3 [PMID 1883394, 8125934, 9846481, 10677043, 11287959, 11972023 and 13 more]; CAMK2A [PMID 1883394, 8125934, 9846481, 10677043, 10777564, 11287959 and 16 more]; CD28, CD80, CD86 [PMID 1374684, 1381348, 2466336, 2833705, 7543144, 7568038 and 118 more]; CSK [PMID 10790433]; CSNK1A1, NFATC3 [PMID 1883394, 8125934, 9630228, 9846481, 10677043, 11287959 and 11 more]; FKBP1A [PMID 1715244, 1883394, 8125934, 9846481, 10677043, 11287959 and 11 more]; GRAP2, LCP2 [PMID 1374684, 1381348, 2466336, 2833705, 7543144, 7544353 and 139 more]; ITK [PMID 1374684, 1381348, 2466336, 2833705, 7524075, 7543144 and 124 more]; LAT [PMID 1374684, 1381348, 2466336, 2833705, 7543144, 7544353 and 144 more]; MAPK1, MAPK3 [PMID 1330321, 1883394, 7898932, 7992057, 8125934, 8223433 and 84 more]; NFATC2 [PMID 1883394, 8125934, 9846481, 10677043, 10788511, 11030334 and 14 more]; NOS3 [PMID 1883394, 8125934, 9846481, 10677043, 11287959, 11972023 and 11 more]; PIK3CA [PMID 7544353, 8034711, 8195151, 8246987, 9312149, 9489702 and 1 more]; PPP3CB [PMID 1883394, 8125934, 9846481, 10677043, 11287959, 11972023 and 11 more]; PRKCA [PMID 1883394, 8125934, 8486706, 8903320, 9296496, 9398617 and 21 more]; PRKCB [PMID 1883394, 8125934, 8903320, 9296496, 9846481, 10327068 and 16 more]; PRKCD [PMID 1883394, 8125934, 9846481, 10677043, 11171046, 11287959 and 12 more]; PRKCG [PMID 1883394, 8125934, 9296496, 9846481, 10677043, 11287959 and 12 more]; PRKCQ [PMID 3919143, 10652356, 11376344, 11956228, 12473184, 12738795 and 2 more]; PRRT2 [PMID 1883394, 8125934, 9846481, 10677043, 11287959, 11532940 and 11 more]; PTK2B [PMID 1883394, 8125934, 9846481, 10677043, 11287959, 11972023 and 12 more]; PTK2 [PMID 1883394, 8125934, 9846481, 10583594, 10677043, 11287959 and 13 more]; PTPN11 [PMID 15933714]; RASGRP2 [PMID 1883394, 8125934, 9846481, 10677043, 10918068, 11287959 and 12 more]; SHC1 [PMID 1374684, 1381348, 2466336, 2833705, 7543144, 7624799 and 127 more]; SPHK1 [PMID 1883394, 8125934, 9846481, 10463951, 10677043, 11287959 and 11 more]; VAV1 [PMID 1374684, 1381348, 1381360, 2466336, 2833705, 7543144 and 146 more].
Each of CD28, CD80, CD86 changes the state of CD247, CD3G [PMID 1374684, 1381348, 2466336, 2470098, 2833705, 7509083 and 131 more]; CD4, HLA-DRA, HLA-DRB1 [PMID 2470098, 7509083, 8176201, 8642247, 9677202, 9692882 and 5 more]; GAB2 [PMID 1374684, 1381348, 2466336, 2833705, 7543144, 7624799 and 116 more]; ITK [PMID 1374684, 1381348, 2466336, 2833705, 7524075, 7543144 and 124 more]; LCK, TRAC, TRBC1 [PMID 2470098, 7509083, 8176201, 8642247, 8898939, 9677202 and 6 more]; PIK3CA [PMID 7509360, 7568038, 8146197, 8164687, 8183372]; PRKCQ [PMID 14988727].
Each of CD3D, CD3E changes the state of CALM1, CALM2, CALM3 [PMID 1883394, 8125934, 9846481, 10677043, 11287959, 11972023 and 13 more]; CAMK2A [PMID 1883394, 8125934, 9846481, 10677043, 10777564, 11287959 and 16 more]; CD80, CD86 [PMID 7568038]; CSK [PMID 10790433]; CSNK1A1, NFATC3 [PMID 1883394, 8125934, 9630228, 9846481, 10677043, 11287959 and 11 more]; FKBP1A [PMID 1715244, 1883394, 8125934, 9846481, 10677043, 11287959 and 11 more]; GRAP2 [PMID 7544353, 8034711, 8195151, 8246987, 8702662, 8892604 and 8 more]; MAPK1, MAPK3 [PMID 1330321, 1883394, 7898932, 7992057, 8125934, 8223433 and 84 more]; NFATC2 [PMID 1883394, 8125934, 9846481, 10677043, 10788511, 11030334 and 14 more]; NOS3 [PMID 1883394, 8125934, 9846481, 10677043, 11287959, 11972023 and 11 more]; PIK3CA [PMID 7544353, 8034711, 8195151, 8246987, 9312149, 9489702 and 1 more]; PPP3CB [PMID 1883394, 8125934, 9846481, 10677043, 11287959, 11972023 and 11 more]; PRKCA [PMID 1883394, 8125934, 8486706, 8903320, 9296496, 9398617 and 21 more]; PRKCB [PMID 1883394, 8125934, 8903320, 9296496, 9846481, 10327068 and 16 more]; PRKCD [PMID 1883394, 8125934, 9846481, 10677043, 11171046, 11287959 and 12 more]; PRKCG [PMID 1883394, 8125934, 9296496, 9846481, 10677043, 11287959 and 12 more]; PRKCQ [PMID 3919143, 10652356, 11376344, 11956228, 12473184, 12738795 and 2 more]; PRRT2 [PMID 1883394, 8125934, 9846481, 10677043, 11287959, 11532940 and 11 more]; PTK2B [PMID 1883394, 8125934, 9846481, 10677043, 11287959, 11972023 and 12 more]; PTK2 [PMID 1883394, 8125934, 9846481, 10583594, 10677043, 11287959 and 13 more]; PTPN11 [PMID 15933714]; RASGRP2 [PMID 1883394, 8125934, 9846481, 10677043, 10918068, 11287959 and 12 more]; SPHK1 [PMID 1883394, 8125934, 9846481, 10463951, 10677043, 11287959 and 11 more].
Each of CD4, HLA-DRA changes the state of CALM1, CALM2, CALM3 [PMID 1883394, 8125934, 9846481, 10677043, 11287959, 11972023 and 13 more]; CAMK2A [PMID 1883394, 8125934, 9846481, 10677043, 10777564, 11287959 and 16 more]; CD80, CD86 [PMID 7568038]; CSK [PMID 10790433]; CSNK1A1, NFATC3 [PMID 1883394, 8125934, 9630228, 9846481, 10677043, 11287959 and 11 more]; FKBP1A [PMID 1715244, 1883394, 8125934, 9846481, 10677043, 11287959 and 11 more]; GRAP2 [PMID 7544353, 8195151, 8246987, 8702662, 8892604, 9233604 and 6 more]; MAPK1, MAPK3 [PMID 1330321, 1883394, 7898932, 7992057, 8125934, 8223433 and 84 more]; NFATC2 [PMID 1883394, 8125934, 9846481, 10677043, 10788511, 11030334 and 14 more]; NOS3 [PMID 1883394, 8125934, 9846481, 10677043, 11287959, 11972023 and 11 more]; PIK3CA [PMID 7544353, 8195151, 8246987, 9489702, 11994416]; PPP3CB [PMID 1883394, 8125934, 9846481, 10677043, 11287959, 11972023 and 11 more]; PRKCA [PMID 1883394, 8125934, 8486706, 8903320, 9296496, 9398617 and 21 more]; PRKCB [PMID 1883394, 8125934, 8903320, 9296496, 9846481, 10327068 and 16 more]; PRKCD [PMID 1883394, 8125934, 9846481, 10677043, 11171046, 11287959 and 12 more]; PRKCG [PMID 1883394, 8125934, 9296496, 9846481, 10677043, 11287959 and 12 more]; PRRT2 [PMID 1883394, 8125934, 9846481, 10677043, 11287959, 11532940 and 11 more]; PTK2B [PMID 1883394, 8125934, 9846481, 10677043, 11287959, 11972023 and 12 more]; PTK2 [PMID 1883394, 8125934, 9846481, 10583594, 10677043, 11287959 and 11 more]; PTPN11 [PMID 15933714]; RASGRP2 [PMID 1883394, 8125934, 9846481, 10677043, 10918068, 11287959 and 12 more]; SPHK1 [PMID 1883394, 8125934, 9846481, 10463951, 10677043, 11287959 and 11 more].
Each of CNGA1, CNGB1 changes the state of CALM1 [PMID 1379636, 1883394, 2422346, 2457685, 2578616, 6122609 and 34 more]; CALM2, CALM3 [PMID 1883394, 8125934, 9846481, 10677043, 11287959, 11972023 and 13 more]; CAMK2A [PMID 1379636, 1883394, 2422346, 2457685, 2578616, 7682292 and 27 more]; CSNK1A1 [PMID 1883394, 8125934, 9630228, 9846481, 10677043, 11287959 and 11 more]; FKBP1A [PMID 1715244, 1883394, 8125934, 9846481, 10677043, 11287959 and 11 more]; MAPK1, MAPK3 [PMID 1330321, 1883394, 7898932, 7992057, 8125934, 8223433 and 84 more]; NFATC2 [PMID 1379636, 1883394, 2422346, 2457685, 2578616, 7682292 and 28 more]; NFATC3 [PMID 1379636, 1883394, 2422346, 2457685, 2578616, 7682292 and 25 more]; NOS3 [PMID 1883394, 8125934, 9846481, 10677043, 11287959, 11972023 and 11 more]; PPP3CB [PMID 1379636, 1883394, 2422346, 2457685, 2578616, 7682292 and 29 more]; PRKCA [PMID 1379636, 1883394, 2422346, 2457685, 2578616, 7682292 and 36 more]; PRKCB [PMID 1379636, 1883394, 2422346, 2457685, 2578616, 7682292 and 30 more]; PRKCD [PMID 1379636, 1883394, 2422346, 2457685, 2578616, 7682292 and 22 more]; PRKCG [PMID 1883394, 8125934, 9296496, 9846481, 10677043, 11287959 and 12 more]; PRRT2 [PMID 1883394, 8125934, 9846481, 10677043, 11287959, 11532940 and 11 more]; PTK2B [PMID 1883394, 8125934, 9846481, 10677043, 11287959, 11972023 and 12 more]; PTK2 [PMID 1883394, 8125934, 9846481, 10583594, 10677043, 11287959 and 11 more]; RASGRP2 [PMID 1379636, 1883394, 2422346, 2457685, 2578616, 7682292 and 27 more]; SPHK1 [PMID 1883394, 8125934, 9846481, 10463951, 10677043, 11287959 and 11 more].
Each of CNGA3, CNGB3, SH3BP2 changes the state of CALM1, CALM2, CALM3 [PMID 1883394, 8125934, 9846481, 10677043, 11287959, 11972023 and 13 more]; CAMK2A [PMID 1883394, 8125934, 9846481, 10677043, 10777564, 11287959 and 16 more]; CSNK1A1, NFATC3 [PMID 1883394, 8125934, 9630228, 9846481, 10677043, 11287959 and 11 more]; FKBP1A [PMID 1715244, 1883394, 8125934, 9846481, 10677043, 11287959 and 11 more]; MAPK1, MAPK3 [PMID 1330321, 1883394, 7898932, 7992057, 8125934, 8223433 and 84 more]; NFATC2 [PMID 1883394, 8125934, 9846481, 10677043, 10788511, 11030334 and 14 more]; NOS3 [PMID 1883394, 8125934, 9846481, 10677043, 11287959, 11972023 and 11 more]; PPP3CB [PMID 1883394, 8125934, 9846481, 10677043, 11287959, 11972023 and 11 more]; PRKCA [PMID 1883394, 8125934, 8486706, 8903320, 9296496, 9398617 and 21 more]; PRKCB [PMID 1883394, 8125934, 8903320, 9296496, 9846481, 10327068 and 16 more]; PRKCD [PMID 1883394, 8125934, 9846481, 10677043, 11171046, 11287959 and 12 more]; PRKCG [PMID 1883394, 8125934, 9296496, 9846481, 10677043, 11287959 and 12 more]; PRRT2 [PMID 1883394, 8125934, 9846481, 10677043, 11287959, 11532940 and 11 more]; PTK2B [PMID 1883394, 8125934, 9846481, 10677043, 11287959, 11972023 and 12 more]; PTK2 [PMID 1883394, 8125934, 9846481, 10583594, 10677043, 11287959 and 11 more]; RASGRP2 [PMID 1883394, 8125934, 9846481, 10677043, 10918068, 11287959 and 12 more]; SPHK1 [PMID 1883394, 8125934, 9846481, 10463951, 10677043, 11287959 and 11 more].
CSK changes the state of LCK [PMID 1639064, 1696179, 2141684, 2415973, 2503711, 3352600 and 78 more].
FLNA changes the state of CALM1, CALM2, CALM3 [PMID 1883394, 8125934, 9846481, 10677043, 11287959, 11972023 and 13 more]; CAMK2A [PMID 1883394, 8125934, 9846481, 10677043, 10777564, 11287959 and 16 more]; CHUK, IKBKB, IKBKG [PMID 8614802, 10433815, 11120819, 11175263, 11244088, 11487608 and 6 more]; CSNK1A1, NFATC3 [PMID 1883394, 8125934, 9630228, 9846481, 10677043, 11287959 and 11 more]; FKBP1A [PMID 1715244, 1883394, 8125934, 9846481, 10677043, 11287959 and 11 more]; MAPK1, MAPK3 [PMID 1330321, 1883394, 7898932, 7992057, 8125934, 8223433 and 84 more]; NFATC2 [PMID 1883394, 8125934, 9846481, 10677043, 10788511, 11030334 and 14 more]; NOS3 [PMID 1883394, 8125934, 9846481, 10677043, 11287959, 11972023 and 11 more]; PPP3CB [PMID 1883394, 8125934, 9846481, 10677043, 11287959, 11972023 and 11 more]; PRKCA [PMID 1883394, 8125934, 8486706, 8903320, 9296496, 9398617 and 21 more]; PRKCB [PMID 1883394, 8125934, 8903320, 9296496, 9846481, 10327068 and 16 more]; PRKCD [PMID 1883394, 8125934, 9846481, 10677043, 11171046, 11287959 and 12 more]; PRKCG [PMID 1883394, 8125934, 9296496, 9846481, 10677043, 11287959 and 12 more]; PRRT2 [PMID 1883394, 8125934, 9846481, 10677043, 11287959, 11532940 and 11 more]; PTK2B [PMID 1883394, 8125934, 9846481, 10677043, 11287959, 11972023 and 12 more]; PTK2 [PMID 1883394, 8125934, 9846481, 10583594, 10677043, 11287959 and 11 more]; RASGRP2 [PMID 1883394, 8125934, 9846481, 10677043, 10918068, 11287959 and 12 more]; SPHK1 [PMID 1883394, 8125934, 9846481, 10463951, 10677043, 11287959 and 11 more].
FYN changes the state of ARFGAP1 [PMID 1708307, 8125934, 8316840, 8903320, 9115251, 9388229 and 14 more]; CALM1, CALM2, CALM3 [PMID 1708307, 8125934, 8316840, 8903320, 9115251, 9398617 and 16 more]; CHN2 [PMID 1708307, 8125934, 8316840, 8903320, 9115251, 9398617 and 15 more]; HRAS [PMID 1371879, 1377053, 1379346, 1569084, 1708307, 1721591 and 143 more]; KRAS [PMID 1371879, 1377053, 1569084, 1708307, 1721591, 1898771 and 121 more]; NFATC2 [PMID 1708307, 8125934, 8316840, 8903320, 9115251, 9398617 and 14 more]; NRAS [PMID 1371879, 1377053, 1379346, 1569084, 1708307, 1721591 and 127 more]; PRKCA [PMID 1334462, 1708307, 2196173, 8125934, 8316840, 8319594 and 26 more]; PRKCB [PMID 1334462, 1708307, 2196173, 8125934, 8316840, 8319594 and 20 more]; PRKCD [PMID 1334462, 1708307, 2196173, 7499357, 7935392, 8125934 and 35 more]; PRKCE [PMID 1334462, 1708307, 2196173, 7737351, 8125934, 8316840 and 25 more]; PRKCG [PMID 1708307, 8125934, 8316840, 8319594, 8903320, 9115251 and 16 more]; PRKCH [PMID 1708307, 8125934, 8316840, 8319594, 8903320, 9115251 and 14 more]; PRKCQ [PMID 1334462, 1708307, 2196173, 3919143, 8125934, 8316840 and 27 more]; PRRT2 [PMID 1708307, 8125934, 8316840, 8903320, 9115251, 9398617 and 15 more]; RASGRP1 [PMID 1334462, 1708307, 2196173, 8125934, 8316840, 8903320 and 21 more]; RASGRP2 [PMID 1334462, 1708307, 2196173, 8125934, 8316840, 8903320 and 21 more]; RRAS [PMID 1708307, 7997267, 8125934, 8316840, 8903320, 9032297 and 28 more]; TRPC3 [PMID 1334462, 1708307, 2196173, 8125934, 8316840, 8903320 and 19 more]; VAV1 [PMID 1374684, 1381348, 1381360, 2466336, 2833705, 7543144 and 138 more].
GAB1 changes the state of ABI1 [PMID 1374684, 1381348, 1652056, 2466336, 2833705, 7543144 and 163 more]; ABI2, WASF1 [PMID 1374684, 1381348, 1652056, 2466336, 2833705, 7543144 and 151 more]; ADAP1 [PMID 1652056, 7982920, 8052307, 9029085, 9307042, 9593664 and 24 more]; AKT1 [PMID 1374684, 1381348, 1652056, 2466336, 2833705, 7543144 and 193 more]; AKT2 [PMID 1374684, 1381348, 1652056, 2466336, 2833705, 7543144 and 149 more]; AKT3 [PMID 1374684, 1381348, 1652056, 2466336, 2833705, 7543144 and 144 more]; APC, ARHGEF4 [PMID 1652056, 7982920, 8052307, 9029085, 9307042, 9593664 and 24 more]; ARAP3 [PMID 1652056, 7982920, 8052307, 9029085, 9307042, 9593664 and 24 more]; ARF6 [PMID 1652056, 7982920, 8052307, 9029085, 9307042, 9593664 and 27 more]; BRK1, CYFIP2, NCKAP1, WASF2 [PMID 1374684, 1381348, 1652056, 2466336, 2833705, 7543144 and 159 more]; BTK [PMID 1374684, 1381348, 1652056, 2466336, 2833705, 7543144 and 159 more]; CYTH1 [PMID 1652056, 7982920, 8052307, 9029085, 9072969, 9307042 and 25 more]; CYTH2 [PMID 1652056, 7982920, 8052307, 9029085, 9072969, 9307042 and 27 more]; CYTH3 [PMID 1652056, 7982920, 8052307, 9029085, 9072969, 9307042 and 28 more]; DOK1 [PMID 1652056, 7982920, 8052307, 9029085, 9307042, 9593664 and 25 more]; EPS8 [PMID 1652056, 7982920, 8052307, 9029085, 9307042, 9593664 and 29 more]; GSN [PMID 1652056, 7982920, 8052307, 8744948, 9029085, 9307042 and 24 more]; HRAS [PMID 1549362, 1652056, 2116237, 2121370, 2833817, 7637787 and 55 more]; ITK [PMID 1374684, 1381348, 1652056, 2466336, 2833705, 7543144 and 147 more]; MTOR [PMID 1652056, 7982920, 8052307, 9029085, 9307042, 9593664 and 27 more]; PDPK1 [PMID 1374684, 1381348, 1652056, 2466336, 2833705, 7543144 and 147 more]; PIK3CA [PMID 1375946, 1381348, 1652056, 1718989, 7499247, 7513258 and 70 more]; RAC1 [PMID 1374684, 1381348, 1652056, 2466336, 2833705, 7479768 and 354 more]; SGK1 [PMID 1652056, 7982920, 8052307, 9029085, 9307042, 9593664 and 25 more]; SOS1 [PMID 1374684, 1381348, 1652056, 2466336, 2833705, 7543144 and 167 more]; VAV2 [PMID 1374684, 1381348, 1652056, 2466336, 2833705, 7543144 and 155 more].
GAB2 changes the state of ABI1 [PMID 1374684, 1381348, 1652056, 2466336, 2833705, 7543144 and 163 more]; ABI2, WASF1 [PMID 1374684, 1381348, 1652056, 2466336, 2833705, 7543144 and 151 more]; ADAP1 [PMID 1652056, 7982920, 8052307, 9029085, 9307042, 9593664 and 24 more]; AKT1 [PMID 1374684, 1381348, 1652056, 2466336, 2833705, 7543144 and 193 more]; AKT2 [PMID 1374684, 1381348, 1652056, 2466336, 2833705, 7543144 and 149 more]; AKT3 [PMID 1374684, 1381348, 1652056, 2466336, 2833705, 7543144 and 144 more]; APC, ARHGEF4 [PMID 1652056, 7982920, 8052307, 9029085, 9307042, 9593664 and 24 more]; ARAP3 [PMID 1652056, 7982920, 8052307, 9029085, 9307042, 9593664 and 24 more]; ARF6 [PMID 1652056, 7982920, 8052307, 9029085, 9307042, 9593664 and 27 more]; BRK1, CYFIP2, NCKAP1, WASF2 [PMID 1374684, 1381348, 1652056, 2466336, 2833705, 7543144 and 159 more]; BTK [PMID 1374684, 1381348, 1652056, 2466336, 2833705, 7543144 and 159 more]; CYTH1 [PMID 1652056, 7982920, 8052307, 9029085, 9072969, 9307042 and 25 more]; CYTH2 [PMID 1652056, 7982920, 8052307, 9029085, 9072969, 9307042 and 27 more]; CYTH3 [PMID 1652056, 7982920, 8052307, 9029085, 9072969, 9307042 and 28 more]; DOK1 [PMID 1652056, 7982920, 8052307, 9029085, 9307042, 9593664 and 25 more]; EPS8 [PMID 1652056, 7982920, 8052307, 9029085, 9307042, 9593664 and 29 more]; GAB1 [PMID 1374684, 1381348, 1652056, 2466336, 2833705, 7543144 and 147 more]; GSN [PMID 1652056, 7982920, 8052307, 8744948, 9029085, 9307042 and 24 more]; HRAS [PMID 1460037, 1532814, 1549362, 1604323, 1652056, 2116237 and 74 more]; IKBKG [PMID 14695475, 15125833, 16365455]; ITK [PMID 1374684, 1381348, 1652056, 2466336, 2833705, 7543144 and 147 more]; KRAS [PMID 1460037, 1532814, 1604323, 7898932, 8223433, 8479536 and 18 more]; MTOR [PMID 1652056, 7982920, 8052307, 9029085, 9307042, 9593664 and 27 more]; NRAS [PMID 1460037, 1532814, 1604323, 7898932, 8223433, 8479536 and 14 more]; PDPK1 [PMID 1374684, 1381348, 1652056, 2466336, 2833705, 7543144 and 146 more]; PIK3CA [PMID 1652056, 7982920, 8052307, 9029085, 9307042, 9593664 and 23 more]; RAC1 [PMID 1374684, 1381348, 1652056, 2466336, 2833705, 7543144 and 194 more]; SGK1 [PMID 1652056, 7982920, 8052307, 9029085, 9307042, 9593664 and 25 more]; SOS1 [PMID 1374684, 1381348, 1652056, 2466336, 2833705, 7543144 and 166 more]; VAV2 [PMID 1374684, 1381348, 1652056, 2466336, 2833705, 7543144 and 155 more].
Each of GNAI1, GNAI3, GNAO1, GNAZ changes the state of CALM1, CALM2, CALM3 [PMID 1883394, 8125934, 9846481, 10677043, 11287959, 11972023 and 13 more]; CAMK2A [PMID 1883394, 8125934, 9846481, 10677043, 10777564, 11287959 and 16 more]; CD3G, CD4, HLA-DRA, HLA-DRB1, TRAC, TRBC1 [PMID 2470098, 8642247, 9677202, 9692882, 9924026, 12755691 and 2 more]; CSNK1A1, NFATC3 [PMID 1883394, 8125934, 9630228, 9846481, 10677043, 11287959 and 11 more]; FKBP1A [PMID 1715244, 1883394, 8125934, 9846481, 10677043, 11287959 and 11 more]; LCK [PMID 2470098, 8642247, 9677202, 9692882, 9924026, 12590707 and 5 more]; MAPK1, MAPK3 [PMID 1330321, 1883394, 7898932, 7992057, 8125934, 8223433 and 84 more]; NFATC2 [PMID 1883394, 8125934, 9846481, 10677043, 10788511, 11030334 and 14 more]; NOS3 [PMID 1883394, 8125934, 9846481, 10376603, 10677043, 11029403 and 18 more]; PPP3CB [PMID 1883394, 8125934, 9846481, 10677043, 11287959, 11972023 and 11 more]; PRKCA [PMID 1883394, 8125934, 8486706, 8903320, 9296496, 9398617 and 21 more]; PRKCB [PMID 1883394, 8125934, 8903320, 9296496, 9846481, 10327068 and 16 more]; PRKCD [PMID 1883394, 8125934, 9846481, 10677043, 11171046, 11287959 and 12 more]; PRKCG [PMID 1883394, 8125934, 9296496, 9846481, 10677043, 11287959 and 12 more]; PRRT2 [PMID 1883394, 8125934, 9846481, 10677043, 11287959, 11532940 and 11 more]; PTK2B [PMID 1883394, 8125934, 9846481, 10677043, 11287959, 11972023 and 12 more]; PTK2 [PMID 1883394, 8125934, 9846481, 10583594, 10677043, 10753828 and 15 more]; RASGRP2 [PMID 1883394, 8125934, 9846481, 10677043, 10918068, 11287959 and 12 more]; SPHK1 [PMID 1883394, 8125934, 9846481, 10463951, 10677043, 11287959 and 11 more].
GNAI2 changes the state of CALM1, CALM2, CALM3 [PMID 1883394, 8125934, 9846481, 10677043, 11287959, 11972023 and 13 more]; CAMK2A [PMID 1883394, 8125934, 9846481, 10677043, 10777564, 11287959 and 16 more]; CD3G, CD4, HLA-DRA, HLA-DRB1, TRAC, TRBC1 [PMID 2470098, 8642247, 9677202, 9692882, 9924026, 12755691 and 2 more]; CSNK1A1, NFATC3 [PMID 1883394, 8125934, 9630228, 9846481, 10677043, 11287959 and 11 more]; FKBP1A [PMID 1715244, 1883394, 8125934, 9846481, 10677043, 11287959 and 11 more]; LCK [PMID 2470098, 8642247, 9677202, 9692882, 9924026, 11160627 and 10 more]; MAPK1, MAPK3 [PMID 1330321, 1883394, 7898932, 7992057, 8125934, 8223433 and 84 more]; NFATC2 [PMID 1883394, 8125934, 9846481, 10677043, 10788511, 11030334 and 14 more]; NOS3 [PMID 1883394, 8125934, 9846481, 10376603, 10677043, 11029403 and 18 more]; PPP3CB [PMID 1883394, 8125934, 9846481, 10677043, 11287959, 11972023 and 11 more]; PRKCA [PMID 1883394, 8125934, 8486706, 8903320, 9296496, 9398617 and 21 more]; PRKCB [PMID 1883394, 8125934, 8903320, 9296496, 9846481, 10327068 and 16 more]; PRKCD [PMID 1883394, 8125934, 9846481, 10677043, 11171046, 11287959 and 12 more]; PRKCG [PMID 1883394, 8125934, 9296496, 9846481, 10677043, 11287959 and 12 more]; PRRT2 [PMID 1883394, 8125934, 9846481, 10677043, 11287959, 11532940 and 11 more]; PTK2B [PMID 1883394, 8125934, 9846481, 10677043, 11287959, 11972023 and 12 more]; PTK2 [PMID 1883394, 8125934, 9846481, 10583594, 10677043, 10753828 and 15 more]; RASGRP2 [PMID 1883394, 8125934, 9846481, 10677043, 10918068, 11287959 and 12 more]; SPHK1 [PMID 1883394, 8125934, 9846481, 10463951, 10677043, 11287959 and 11 more].
GRAP2 changes the state of ABI1 [PMID 1374684, 1381348, 1652056, 2466336, 2833705, 7543144 and 163 more]; ABI2, WASF1 [PMID 1374684, 1381348, 1652056, 2466336, 2833705, 7543144 and 151 more]; ADAP1 [PMID 1652056, 7982920, 8052307, 9029085, 9307042, 9593664 and 24 more]; AKT1 [PMID 1374684, 1381348, 1652056, 2466336, 2833705, 7543144 and 183 more]; AKT2 [PMID 1374684, 1381348, 1652056, 2466336, 2833705, 7543144 and 149 more]; AKT3 [PMID 1374684, 1381348, 1652056, 2466336, 2833705, 7543144 and 144 more]; APC, ARHGEF4 [PMID 1652056, 7982920, 8052307, 9029085, 9307042, 9593664 and 24 more]; ARAP3 [PMID 1652056, 7982920, 8052307, 9029085, 9307042, 9593664 and 24 more]; ARF6 [PMID 1652056, 7982920, 8052307, 9029085, 9307042, 9593664 and 27 more]; ARFGAP1 [PMID 1708307, 8125934, 8316840, 8903320, 9115251, 9388229 and 14 more]; BRK1, CYFIP2, NCKAP1, WASF2 [PMID 1374684, 1381348, 1652056, 2466336, 2833705, 7543144 and 159 more]; BTK [PMID 1374684, 1381348, 1652056, 2466336, 2833705, 7518558 and 157 more]; CALM1, CALM2, CALM3 [PMID 1708307, 8125934, 8316840, 8903320, 9115251, 9398617 and 16 more]; CDC42, WAS [PMID 8805223, 8990121, 12874226]; CHN2 [PMID 1708307, 8125934, 8316840, 8903320, 9115251, 9398617 and 14 more]; CYTH1 [PMID 1652056, 7982920, 8052307, 9029085, 9072969, 9307042 and 25 more]; CYTH2 [PMID 1652056, 7982920, 8052307, 9029085, 9072969, 9307042 and 27 more]; CYTH3 [PMID 1652056, 7982920, 8052307, 9029085, 9072969, 9307042 and 28 more]; DOK1 [PMID 1652056, 7982920, 8052307, 9029085, 9307042, 9593664 and 25 more]; EPS8 [PMID 1652056, 7982920, 8052307, 9029085, 9307042, 9593664 and 29 more]; GAB1 [PMID 1374684, 1381348, 1652056, 2466336, 2833705, 7543144 and 147 more]; GSN [PMID 1652056, 7982920, 8052307, 8744948, 9029085, 9307042 and 24 more]; HRAS [PMID 1379346, 1549362, 1652056, 1708307, 2116237, 2121370 and 106 more]; ITK [PMID 1652056, 7518558, 7982920, 8052307, 8629002, 8630736 and 29 more]; KRAS [PMID 1708307, 8125934, 8316840, 8903320, 9115251, 9398617 and 16 more]; MTOR [PMID 1652056, 7982920, 8052307, 9029085, 9307042, 9593664 and 27 more]; NFATC2 [PMID 1708307, 8125934, 8316840, 8903320, 9115251, 9398617 and 14 more]; NRAS [PMID 1379346, 1708307, 8125934, 8316840, 8903320, 9115251 and 24 more]; PDPK1 [PMID 1374684, 1381348, 1652056, 2466336, 2833705, 7543144 and 146 more]; PIK3CA [PMID 1652056, 7982920, 8052307, 9029085, 9307042, 9593664 and 23 more].

Genes (149): ABI1, ABI2, ADAP1, AKT1, AKT2, AKT3, APC, ARAP3, ARF6, ARFGAP1, ARHGEF4, BCL10, BLK, BLNK, BRK1, BTK, CALM1, CALM2, CALM3, CAMK2A, CARD11, CBL, CD247, CD28, CD3D, CD3E, CD3G, CD4, CD80, CD86, CDC42, CHN2, CHUK, CNGA1, CNGA3, CNGB1, CNGB3, CSK, CSNK1A1, CYFIP2, CYTH1, CYTH2, CYTH3, DAPP1, DBNL, DOK1, EPS8, FGR, FKBP1A, FLNA, FYB1, FYN, GAB1, GAB2, GNAI1, GNAI2, GNAI3, GNAO1, GNAZ, GRAP2, GRB2, GSN, HCK, HLA-DRA, HLA-DRB1, HRAS, IFNG, IFNGR1, IKBKB, IKBKG, ITK, JAK1, JAK2, KIRREL1, KRAS, LAT, LCK, LCP2, LYN, MALT1, MAP3K14, MAP3K8, MAP4K1, MAPK1, MAPK3, MTOR, NCK1, NCKAP1, NFATC2, NFATC3, NOS3, NPHS1, NPHS2, NRAS, ORAI1, PAG1, PDGFB, PDGFRB, PDPK1, PIK3CA, PLCB1, PLCB2, PLCB3, PLCG1, PLCG2, PLEKHA1, PLEKHA2, PPP3CB, PRKCA, PRKCB, PRKCD, PRKCE, PRKCG, PRKCH, PRKCQ, PRRT2, PTK2, PTK2B, PTPN11, PTPN6, RAC1, RAP1A, RASGRP1, RASGRP2, RASSF5, RRAS, SGK1, SH3BP2, SHC1, SLA2, SOS1, SPHK1, SRC, STIM1, STK39, SYK, TRAC, TRAF6, TRBC1, TRPC3, TRPC6, TRPV6, VAV1, VAV2, WAS, WASF1, WASF2, YES1, ZAP70
Small molecules (4): 1D-myo-inositol 1,4,5-trisphosphate; Ca ++; GTP; estrogen

Pathway: TCR signaling in naïve CD4+ T cells